Pathway figure: Proposed model system of FGFR1-mediated olaparib sensitivity regulation
Paper: Targeting FGFR1 enhances olaparib sensitivity via MAPK-mediated BRCA2 downregulation in mCRPC. Jian Chen, et al. Transl Androl Urol. 2025 Oct 28;14(10). PMC12603815, F6

Caption: Proposed model system of FGFR1-mediated olaparib sensitivity regulation. FGFR1 maintained BRCA2 expression via the MAPK pathways, thereby limiting the efficacy of olaparib. Genetic FGFR1 knockdown or pharmacologic inhibition with PD173074 reduced BRCA2 capacity, creating a DNA-repair defect that sensitized cells to PARP inhibition and promoted proliferation inhibition and apoptosis. Olaparib induced synthetic lethality in cells with loss of function of HRR, which led to cell growth inhibited and apoptosis increased. HRR, homologous recombination repair; mCRPC, metastatic castration-resistant prostate cancer
